Transcription factor: FUS (FUS DNA/RNA binding protein)
Species: Homo sapiens
Database: CollecTRI
Content: signed transcription factor to target gene interactions collected from curated and text-mined resources

Activated targets (1):
- DDIT3 (DNA damage inducible transcript 3): TRRUST; PMID 11162437

Repressed targets (1):
- MDM2 (MDM2 proto-oncogene): TRRUST; PMID 17234782

Targets with no sign in the literature, counted as activated by default (2):
- AR (androgen receptor): TRRUST; PMID 21909421
- KLK3 (kallikrein related peptidase 3): TRRUST; PMID 21909421
